TRNA-queuosine biosynthesis in Nautilia profundicola (strain ATCC BAA-1463 / DSM 18972 / AmH)

Class: tRNA modification

Member: Queuine tRNA-ribosyltransferase, gene tgt (NAMH_0482), UniProt B9L8E1, EC 2.4.2.29
  7-aminomethyl-7-carbaguanine + guanosine(34) in tRNA = 7-aminomethyl-7-carbaguanosine(34) in tRNA + guanine [RHEA:24104]
  Cofactors: Zn(2+)
  Evidence for the pathway: by sequence model
